SBML model, repository sybila/biodivine-boolean-models: Septation Initiation Network

Publication: PMID 26244885

The Septation Initiation Network (SIN) controls cytokinesis in fission yeast. This model uses CDK activity levels as control nodes to simutate SIN related events throughout different stages of the cell cycle. This model was optimized using single knock-out experiments and has made in silico predictions that have been validated in vivo, offering new insights into regulation of the SIN.

Compartments: extracellular; cytosol

Species
- CK1: symbol S_1; in extracellular; fixed. Septation initiation protein sid4/Casein kinase I family (serine/threonine-selective enzymes) Gene: sid4 UniProt ID: O60187 Gene ID: 2540650
- sid2-mob1: symbol S_4; in extracellular; fixed. Protein Complex: Serine/threonine-protein kinase sid2/Maintenance of ploidy protein mob1 Gene: sid2/mob1 UniProt ID: Q09898/O94360 Gene ID: 2541599/2540845
- cdk-L: symbol S_6; in extracellular; fixed. This node represents low CDK levels during interphase. Gene ID: 2539869/2540880 Cyclin-dependent kinase 1/G2/mitotic-specific cyclin cdc13 Gene: cdc2/cdc13 UniProt ID: P04551/P10815
- ppc89: symbol S_11; in extracellular; fixed. Spindle pole body protein ppc89 Gene: ppc89 UniProt ID: Q10218 Gene ID: 2543554
- etd1: symbol S_14; in extracellular; fixed. Septation protein etd1 Gene: etd1 UniProt ID: Q9UTR4 Gene ID: 2543001
- cdk-H: symbol S_18; in extracellular; fixed. This node represents high CDK levels during early mitosis. Cyclin-dependent kinase 1/G2/mitotic-specific cyclin cdc13 Gene: cdc2/cdc13 UniProt ID: P04551/P10815 Gene ID: 2539869/2540880
- ras1: symbol S_24; in extracellular; fixed. Ras-like protein 1 Gene: ras1 UniProt ID: P08647 Gene ID: 2542285
- cdk-0: symbol S_29; in extracellular; fixed. This node represents very low CDK activity during late mitosis. Gene: cdc2/cdc13 Cyclin-dependent kinase 1/G2/mitotic-specific cyclin cdc13 UniProt ID: P04551/P10815 Gene ID: 2539869/2540880
- scd1: symbol S_2; in cytosol; initial 0; levels 0-1. Rho guanine nucleotide exchange factor scd1 Gene: scd1 UniProt ID: P40995 Gene ID: 2542337
- cdc42: symbol S_3; in cytosol; initial 0; levels 0-1. Cell division control protein 42 homolog Gene: cdc42 UniProt ID: Q01112 Gene ID: 2543027
- cdc16: symbol S_5; in cytosol; initial 0; levels 0-1. Cell division control protein 16 Gene: cdc16 UniProt: P36618 Gene ID: 2542162
- pom1: symbol S_7; in cytosol; initial 0; levels 0-1. Dual specificity protein kinase pom1 Gene: pom1 UniProt ID: Q09690 Gene ID: 2541889
- nak1: symbol S_8; in cytosol; initial 0; levels 0-1. Serine/threonine-protein kinase nak1 Gene: nak1 UniProt ID: O75011 2 Gene ID: 2539963
- Rga4: symbol S_9; in cytosol; initial 0; levels 0-1. Probable Rho-type GTPase-activating protein 4 Gene: rga4 UniProt ID: O74360 Gene ID: 2540593
- flp1: symbol S_10; in cytosol; initial 0; levels 0-1. Tyrosine-protein phosphatase CDC14 homolog Gene:clp1 UniProt ID: Q9P7H1 Gene ID: 2542358
- dma1: symbol S_12; in cytosol; initial 0; levels 0-1. Probable E3 ubiquitin-protein ligase dma1 Gene: dma1 UniProt ID: Q10322 Gene ID: 2542409
- cdc7: symbol S_13; in cytosol; initial 0; levels 0-1. Cell division control protein 7 Gene: cdc7 UniProt ID: P41892 Gene ID: 2540660
- pak1: symbol S_15; in cytosol; initial 0; levels 0-1. Serine/threonine-protein kinase shk1/pak1 Gene: shk1 UniProt ID: P50527 Gene ID: 2539997
- byr4-cdc16: symbol S_16; in cytosol; initial 0; levels 0-1. Protein Complex: byr4/Cell division control protein 16 Gene: byr4/cdc16 UniProt IDs: Q10951/P36 618 Gene ID: 2541936/2542162
- sid2: symbol S_17; in cytosol; initial 0; levels 0-1. Serine/threonine-protein kinase sid2 Gene: sid2 UniProt ID: Q09898 Gene ID: 2541599
- gef1: symbol S_19; in cytosol; initial 0; levels 0-1. Rho guanine nucleotide exchange factor gef1 Gene: gef1 UniProt ID: Q09763 Gene ID: 2542635
- cdc14-sid1: symbol S_20; in cytosol; initial 0; levels 0-1. Protein Complex: Cell division control protein 14/Serine/threonine-protein kinase sid1 Gene: cdc14/sid1 UniProt ID: P36589/O14305 Gene ID: 2540624/2542746
- spg1: symbol S_21; in cytosol; initial 0; levels 0-1. Septum-promoting GTP-binding protein 1 Gene: spg1 UniProt ID: P87027 Gene ID: 2542761
- orb6: symbol S_22; in cytosol; initial 0; levels 0-1. Serine/threonine-protein kinase orb6 Gene: orb6 UniProt ID: O13310 Gene ID: 2543441
- byr4: symbol S_23; in cytosol; initial 0; levels 0-1. byr4 Gene: byr4 UniProt ID: Q10951 Gene ID: 2541936
- SIP: symbol S_25; in cytosol; initial 0; levels 0-1. SIN-inhibitory phosphatase complex
- cdc11: symbol S_26; in cytosol; initial 0; levels 0-1. Septation initiation network scaffold protein cdc11 Gene: cdc11 UniProt ID: O74473 Gene ID: 2539149
- sid4: symbol S_27; in cytosol; initial 0; levels 0-1. Gene: sid4 UniProt ID: O60187 Septation initiation protein sid4 Gene ID: 2540650
- pmo25: symbol S_28; in cytosol; initial 0; levels 0-1. Mo25-like protein Gene: pmo25 UniProt ID: Q9P7Q8 Gene ID: 2542388
- fin1: symbol S_30; in cytosol; initial 0; levels 0-1. G2-specific protein kinase fin1 Gene: fin1 UniProt ID: O13839 Gene ID: 2542237
- plo1: symbol S_31; in cytosol; initial 0; levels 0-1. Serine/threonine-protein kinase plo1 Gene: plo1 UniProt ID: P50528 Gene ID: 2541957

Logical rules
- scd1: level 1 if S_24 = 1; otherwise 0
   inputs: ras1 (activates)
   ras1 activates scd1.
- cdc42: level 1 if S_19 = 1 and not (S_9 = 1) or S_2 = 1 and not (S_9 = 1); otherwise 0
   inputs: scd1 (activates), Rga4 (inhibits), gef1 (activates)
   scd1 activates cdc42. gef1 activtes cdc42. Rga4 inhibits cdc42.
- cdc16: level 1 if not (S_30 = 1); otherwise 0
   inputs: fin1 (inhibits)
   fin1 inhibits cdc16.
- pom1: level 1 if S_15 = 1; otherwise 0
   inputs: pak1 (activates)
   pak1activates pom1.
- nak1: level 1 if S_4 = 1 and S_18 = 1 or S_28 = 1; otherwise 0
   inputs: sid2-mob1 (activates), pmo25 (activates), cdk-H (activates)
   pmo25 activates nak1. sid2-mob1 with cdk-H activates nak1.
- Rga4: level 1 if not (S_7 = 1); otherwise 0
   inputs: pom1 (inhibits)
   pom1 inhibits Rga4.
- flp1: level 1 if S_29 = 1 and not (S_18 = 1) or S_4 = 1 and not (S_18 = 1); otherwise 0
   inputs: sid2-mob1 (activates), cdk-H (inhibits), cdk-0 (activates)
   cdk-0 activates flp1. cdk-H inhibits flp1. sid2-mob1 activates flp1.
- dma1: level 1 if S_27 = 1 and S_1 = 1; otherwise 0
   inputs: CK1 (activates), sid4 (activates)
   sid4 with CK1 activates dma1.
- cdc7: level 1 if S_21 = 1 and S_26 = 1; otherwise 0
   inputs: cdc11 (activates), spg1 (activates)
   spg1 with cdc7 activates cdc7.
- pak1: level 1 if S_3 = 1; otherwise 0
   inputs: cdc42 (activates)
   cdc42 activates pak1.
- byr4-cdc16: level 1 if S_23 = 1 and S_5 = 1; otherwise 0
   inputs: byr4 (activates), cdc16 (activates)
   byr4 and cd16 activates byr4-cdc16.
- sid2: level 1 if S_26 = 1 and S_13 = 1 and S_25 = 1 or S_13 = 1; otherwise 0
   inputs: cdc7 (activates), cdc11 (activates), SIP (activates)
   cdc11 with cdc7 and SIP activates sid2. cdc7 activates sid2.
- gef1: level 1 if S_22 = 1; otherwise 0
   inputs: orb6 (activates)
   orb6 activates gef1.
- cdc14-sid1: level 1 if S_13 = 1; otherwise 0
   inputs: cdc7 (activates), cdk-H (inhibits)
   cdc7 activates cdc14-sid1. cdck-H inhibits cdc14-sid1.
- spg1: level 1 if S_26 = 1 and not (S_16 = 1) or S_14 = 1 and not (S_16 = 1); otherwise 0
   inputs: byr4-cdc16 (inhibits), cdc11 (activates), etd1 (activates)
   byr4-cdc16 inhibits spg1. etd1 activates spg1. cdc11 activates spg1.
- orb6: level 1 if S_15 = 1 or S_8 = 1; otherwise 0
   inputs: pak1 (activates), nak1 (activates)
   pak1 activates orb6. nak1 activates orb6.
- byr4: level 1 if S_6 = 1 and not (S_18 = 1 and S_31 = 1 or S_3 = 1); otherwise 0
   inputs: cdk-L (activates), plo1 (activates), cdc42 (inhibits), cdk-H (inhibits)
   cdc42 inhibits byr4. cdk-H with plo1 inhibits byr4. cdk-L activates byr4.
- SIP: level 1 if S_18 = 1 and not (S_29 = 1 and S_11 = 1); otherwise 0
   inputs: ppc89 (activates), cdk-H (activates), cdk-0 (inhibits)
   cdk-H&ppc89 activates SIP. cdk-0 inhibits SIP.
- cdc11: level 1 if S_5 = 1 or S_10 = 1 and S_27 = 1 or S_13 = 1 or S_27 = 1; otherwise 0
   inputs: flp1 (activates), cdc7 (activates), cdc16 (activates), sid4 (activates)
   cdc7 activates cdc11. cdc16 activates cdc11. flp1 with sid4 activates cdc11. sid4 activates cdc11.
- sid4: level 1 if S_11 = 1; otherwise 0
   inputs: ppc89 (activates)
   ppc89 activates sid4.
- pmo25: level 1 if S_13 = 1 or S_20 = 1; otherwise 0
   inputs: cdc14-sid1 (activates), cdc7 (activates)
   cdc7 activates pmo25. cdc14-sid1 activates pmo25.
- fin1: level 1 if S_18 = 1; otherwise 0
   inputs: cdk-H (activates)
   cdk-H activates fin1.
- plo1: level 1 if S_18 = 1 and not (S_27 = 1 and S_12 = 1 or S_6 = 1) or S_27 = 1 and not (S_27 = 1 and S_12 = 1); otherwise 0
   inputs: cdk-L (inhibits), dma1 (activates), cdk-H (activates), sid4 (dual effect)
   sid4 activates plo1. dma1 with sid4 inhibits plo1. cdk-H activates plo1. cdk-L inhibits plo1.